Emerging roles of ferroptosis in glioma
Emerging roles of ferroptosis in glioma. Jiaqi Shi, et al. Front Oncol. 2022;12:993316. PMC9441765, F3

Lipid peroxidation and antioxidant processes in ferroptosis. System xc- contains two subunits, SLC7A11 and SLC3A2, which mediate the transport of Cys2 and Glu. Cys2 is an ingredient for the synthesis of GSH, which together with GPX4 acts as the reductant for the inhibition of ferroptosis. Cys can also be generated via the transsulfuration pathway. PUFA undergoes a series of oxidation reactions and the product PUFA-PL-OOH leads to the occurrence of ferroptosis. Fenton reaction contributes to lipid peroxidation. P53 and BECN1 function as inhibitors of SLC7A11, while Nrf2-Keap1 pathway promotes the expression of this subunit. Abbreviations: Cys2, cystine; Glu, glutamate; GSH, glutathione; GPX4, glutathione peroxidase 4; Cys, Cysteine; PUFA-PL, polyunsaturated fatty acid- containing phospholipid; Nrf2, nuclear factor erythroid 2-related factor 2.

Automatic matches of the figure's words to Homo sapiens gene names (unchecked): SLC7A11, SLC3A2, BECN1, GPX4, ACSL4, LPCAT3, SOCS1
Automatic matches of the figure's words to Mus musculus gene names (unchecked): gs, Gs, Slc7a11, Slc3a2, Becn1, Gpx4, Acsl4, Lpcat3, Socs1
